Reaction: hexadecanoate + 1-20:5(5Z,8Z,11Z,14Z,17Z)-2-lysophosphatidylcholine = Phosphatidylcholine(20:5(5Z,8Z,11Z,14Z,17Z)/16:0) + H2O
Not balanced or not checked.
Compounds:
- hexadecanoate (MNXM108; chebi:7896), C16H31O2, charge -1, SMILES CCCCCCCCCCCCCCCC(=O)[O-]
- 1-20:5(5Z,8Z,11Z,14Z,17Z)-2-lysophosphatidylcholine (MNXM1091654; biggM:1agpc205)
- Phosphatidylcholine(20:5(5Z,8Z,11Z,14Z,17Z)/16:0) (MNXM1093794; biggM:pc205n3160)
- H2O (WATER; mnx:WATER), H2O, charge 0, SMILES [H]O[H]

The same reaction in each source database:
- BiGG: H+ + Hexadecanoate (n-C16:0) + 1-20:5(5Z,8Z,11Z,14Z,17Z)-2-lysophosphatidylcholine = H2O H2O + Phosphatidylcholine(20:5(5Z,8Z,11Z,14Z,17Z)/16:0)

Names: Phospholipase A2 (20:5(5Z,8Z,11Z,14Z,17Z)/16:0) (phosphatidylcholine)

Source identifiers: BiGG PLA2PC_EPA_PALM_c
MetaNetX MNXR160869
